Pathway: AMP biosynthesis via salvage pathway
Organism: Tolumonas auensis (strain DSM 9187 / NBRC 110442 / TA 4)

Class: Purine metabolism

Sub-pathway: AMP from ADP
Step 1 of 1: Adenylate kinase, gene adk (Tola_2213), UniProt C4L8U2, EC 2.7.4.3
  AMP + ATP = 2 ADP [RHEA:12973]
  Location: Cytoplasm
  Evidence for the pathway: by sequence model

Sub-pathway: AMP from adenine
Step 1 of 1: Adenine phosphoribosyltransferase, gene apt (Tola_2218), UniProt C4L8U7, EC 2.4.2.7
  AMP + diphosphate = 5-phospho-alpha-D-ribose 1-diphosphate + adenine [RHEA:16609]
  Location: Cytoplasm
  Evidence for the pathway: by sequence model
